# hsa-miR-561-3p

Organism: Homo sapiens
Source: DIANA-TarBase

Experimentally supported targets (53):
- ACSL4 (acyl-CoA synthetase long chain family member 4)
- AKAP13 (A-kinase anchoring protein 13)
- AP2M1 (adaptor related protein complex 2 subunit mu 1)
- ATP13A3 (ATPase 13A3)
- ATP2A2 (ATPase sarcoplasmic/endoplasmic reticulum Ca2+ transporting 2)
- BOD1L1 (biorientation of chromosomes in cell division 1 like 1)
- CBX5 (chromobox 5)
- CDK17 (cyclin dependent kinase 17)
- DAB2 (DAB adaptor protein 2)
- DPYSL2 (dihydropyrimidinase like 2)
- EPS8 (EGFR pathway substrate 8, signaling adaptor)
- ETF1 (eukaryotic translation termination factor 1)
- FRMD6 (FERM domain containing 6)
- HAS2 (hyaluronan synthase 2)
- HSD17B4 (hydroxysteroid 17-beta dehydrogenase 4)
- HYCC1 (hyccin PI4KA lipid kinase complex subunit 1)
- IGF2R (insulin like growth factor 2 receptor)
- MCL1 (MCL1 apoptosis regulator, BCL2 family member)
- MOCOS (molybdenum cofactor sulfurase)
- NFE2L2 (NFE2 like bZIP transcription factor 2)
- NNT (nicotinamide nucleotide transhydrogenase)
- NRP1 (neuropilin 1)
- NUCKS1 (nuclear casein kinase and cyclin dependent kinase substrate 1)
- NUCLEOLIN (nucleolin multifunctional protein)
- PABPC1 (poly(A) binding protein cytoplasmic 1)
- PLOD2 (procollagen-lysine,2-oxoglutarate 5-dioxygenase 2)
- PMM2 (phosphomannomutase 2)
- POC1B (POC1 centriolar protein B)
- PPP2R5C (protein phosphatase 2 regulatory subunit B'gamma)
- PSMB4 (proteasome 20S subunit beta 4)
- PTGS2 (prostaglandin-endoperoxide synthase 2)
- PTPN1 (protein tyrosine phosphatase non-receptor type 1)
- RCAN1 (regulator of calcineurin 1)
- RGS4 (regulator of G protein signaling 4)
- SARM1 (sterile alpha and TIR motif containing 1)
- SDCBP (syndecan binding protein)
- SERPINE2 (serpin family E member 2)
- SESTD1 (SEC14 and spectrin domain containing 1)
- SMU1 (SMU1 DNA replication regulator and spliceosomal factor)
- SOD2 (superoxide dismutase 2)
- SPARC (secreted protein acidic and cysteine rich)
- TAX1BP1 (Tax1 binding protein 1)
- TENT5A (terminal nucleotidyltransferase 5A)
- TGFB2 (transforming growth factor beta 2)
- TIPARP (TCDD inducible poly(ADP-ribose) polymerase)
- TNFRSF10B (TNF receptor superfamily member 10b)
- TNFRSF21 (TNF receptor superfamily member 21)
- TSPYL1 (TSPY like 1)
- UBA1 (ubiquitin like modifier activating enzyme 1)
- VDAC2 (voltage dependent anion channel 2)
- WWTR1 (WW domain containing transcription regulator 1)
- ZMYND8 (zinc finger MYND-type containing 8)
- ZNF451 (zinc finger protein 451)
